centromere protein B
KEGG ortholog K11496
Symbol: CENPB

Functional classification
  KEGG Orthology (KO) > Brite Hierarchies > Protein families: genetic information processing > Chromosome and associated proteins
  Chromosome and associated proteins > Eukaryotic type > Centromeric chromatin formation proteins > Kinetochore proteins > Centromere proteins

Genes in model organisms
  Homo sapiens (human): CENPB
  Mus musculus (house mouse): Cenpb
  Rattus norvegicus (rat): Cenpb

References
  Okada T et al. CENP-B controls centromere formation depending on the chromatin context. Cell 131:1287-300 (2007) doi:10.1016/j.cell.2007.10.045
